Text mining of the figure suggests these Homo sapiens genes: MTOR, IRS1, CS, ATIC, C3, FAS, TG, LPL

Caption: A, Hepatic BCAA metabolism. BCAAs induce: excess formation of alanine, which serves as a substrate for gluconeogenesis, contributing to hyperglycemia; excess formation of α-ketoacids, leading to increased levels of C5 and C3 acylcarnitine levels and subsequently excess formation of malonyl-CoA, which inhibits β-oxidation; hepatic lipid droplet formation and steatosis; activation of mTOR and its downstream target S6K, which contributes to serine phosphorylation of IRS-1 and hepatic IR, which in turn promotes hyperinsulinemia and influences substrate deposition into fat; and export of free fatty acids, which leads to VLDL formation and muscle IR. α-KG, α-ketoglutarate; BCKA, branched-chain keto acid; pSer-IRS-1, serine phosphorylated IRS-1; S6K, S6 kinase. B, Hepatic ethanol metabolism. Ethanol induces: DNL and dyslipidemia; JNK-1 activation, which serine phosphorylates hepatic IRS-1, rendering it inactive, and contributing to hepatic IR, which promotes hyperinsulinemia and influences substrate deposition into fat; hepatic lipid droplet formation, leading to steatosis; and stimulation of the reward pathway, promoting continuous consumption. (Reproduced from Lustig.) ACC, acetyl CoA carboxylase; ACL, adenosine triphosphate citrate lyase; FAS, fatty acid synthase; MTP, microsomal transfer protein. C, Hepatic fructose metabolism. Fructose induces substrate-dependent phosphate depletion, which increases uric acid and contributes to hypertension through inhibition of endothelial nitric oxide synthase and reduction of NO; DNL and dyslipidemia; hepatic lipid droplet formation and steatosis; muscle IR; JNK-1 activation, contributing to hepatic IR, which promotes hyperinsulinemia and influences substrate deposition into fat; and CNS hyperinsulinemia, which antagonizes central leptin signaling and promotes continued energy intake. (Reproduced from Lustig.) ACC, acetyl CoA carboxylase; ACL, adenosine triphosphate citrate lyase; ACSS2, acyl-CoA synthetase short-chain family member 2; AMP, adenosine monophosphate; BP, blood pressure; CNS, central nervous system; FAS, fatty acid synthase; Glut5, glucose transporter 5; MTP, microsomal transfer protein; NO, nitric oxide; pSer-IRS-1, serine phosphorylated IRS-1.
Paper: Toward a Unifying Hypothesis of Metabolic Syndrome. Andrew A. Bremer, et al. Pediatrics. 2012 Mar;129(3):557-570. PMC3289531, FIGURE 2
Pathway figure: A, Hepatic BCAA metabolism
